MNXR126171: (2R)-hydroxy-carboxylate:acceptor oxidoreductase

Reaction: AH2 (MNXM1102421) + 2-Oxo acid (MNXM730326) = A (MNXM35) + (2R)-Hydroxy-carboxylate (MNXM729445)
Not balanced or not checked.
Compounds:
- AH2 (MNXM1102421; seedM:cpd11610)
- 2-Oxo acid (MNXM730326; seedM:cpd11625), C2O3*, charge -1, SMILES [*]C(=O)C(=O)[O-]
- A (MNXM35; chebi:13193), H4*, charge 0, SMILES [H][*]([H])([H])[H]
- (2R)-Hydroxy-carboxylate (MNXM729445; seedM:cpd14473), C2H2O3*, charge -1, SMILES [*][C@@H](O)C(=O)[O-]
EC numbers: 1.1.99.30 (2-oxo-acid reductase)

The same reaction in each source database:
- ModelSEED rxn07188 ((2R)-hydroxy-carboxylate:acceptor oxidoreductase; R07155): A + (2R)-Hydroxy-carboxylate = AH2 + 2-Oxo acid
